Organism: Homo sapiens

Regulation collected from pathway and interaction resources:
1. PTPRD (Receptor-type tyrosine-protein phosphatase delta) acts on [this gene product] [Cellinker; PMID 32589946]
2. FOXP3 (Forkhead box protein P3) regulates transcription of [this gene product] [HTRIdb; PMID 20554955]

Intercellular roles and location: adhesion, cell adhesion, cell surface, plasma membrane, plasma membrane transmembrane, transmembrane

Target: LRIT2
Identifier: A6NDA9
Protein name: Leucine-rich repeat, immunoglobulin-like domain and transmembrane domain-containing protein 2